Organism: Arabidopsis thaliana
Source: PlantGSEA

Genes (21):
PIL6, PUB43, EXLA2, HB-2, AT5G64120, CKX5, IAA19, IAA20, SAUR23, ELIP2, AT4G38860, AT2G26440, PAR1, GA2OX6, COR413IM1, HFR1, AAT1, AT4G13790, SAUR9, MGL, PME2

Down-regulated gene Ontology (GO) terms enriched in the pif4pif5-affected genes. (Table S2 PubmedID:19619162)

Set: LORRAIN_GO_PIF4PIF5_DN
Phytochromes are red/far-red photosensors that regulate numerous developmental programs in plants. Among them, phytochrome A (phyA) is essential to enable seedling de-etiolation under continuous far-red (FR) light, a condition that mimics the environment under a dense canopy. The ecological relevance of this response is demonstrated by the high mortality rate of phyA mutant plants that germinate in deep vegetational shade. phyA signaling involves direct interaction of the photoreceptor with phytochrome-interacting factors PIF1 and PIF3, members of the bHLH transcription factor family. Here we investigated the involvement of PIF4 and PIF5 in phyA signaling, and found that they redundantly control de-etiolation in FR light. The pif4 pif5 double mutant is hypersensitive to low fluence rates of FR light. This phenotype is dependent on FR light perception by phyA, but does not rely on alterations in the phyA level. Our microarray analysis shows that PIF4 and PIF5 are part of an inhibitory mechanism that represses the expression of some light-responsive genes in the dark, and that they are also needed for full expression of several growth-related genes in the light. Unlike PIF1 and PIF3, PIF4 and PIF5 are not degraded in response to FR light, indicating that they are light-regulated by a different mechanism. Our genetic analysis suggests that this is achieved through sequestration of these PIFs by the closely related bHLH transcription factor HFR1 (long hypocotyl in FR light).
Authors: Liming Lai and Xijin Ge
Collection: Literature
